LY 171883
Cavia porcellus, Comparative Toxicogenomics Database, MeSH C044660

Interactions in context:
- acivicin inhibits the reaction [LY 171883 inhibits the reaction [Leukotriene C4 results in increased activity of CYSLTR1 protein]] (PMID 1651863)
- LY 171883 binds to and results in decreased activity of CYSLTR1 protein (PMID 1651863, 8482329)
- LY 171883 inhibits the reaction [Leukotriene C4 results in increased activity of CYSLTR1 protein] (PMID 1651863)
- LY 171883 inhibits the reaction [Leukotriene D4 binds to and results in increased activity of CYSLTR1 protein] (PMID 9620942)
